HYI (hydroxypyruvate isomerase (putative))
Signalling relations curated in SPIKE. Organism: Homo sapiens.

- Interacts with: TEX11 (IP) [PMID 16713569]; SIAH1 (IP) [PMID 16713569]